# Klk1b5
Organism: Mus musculus
Protein name: Kallikrein 1-related peptidase b5

Receptors in cell-cell communication lists:
Epor (Erythropoietin receptor): listed by OmniPath ligrecextra; PMID 10374881
Ngfr (Tumor necrosis factor receptor superfamily member 16): listed by OmniPath ligrecextra